SNARE-associated protein Snapin (gene SNAPIN, UniProt O95295, HMDBP07999, locus 1q21.3); also called SNAP-associated protein, Synaptosomal-associated protein 25-binding protein

Organism: Homo sapiens
Location: Cytoplasm; Peripheral membrane protein; Peripheral membrane protein; Peripheral membrane protein; Cytoplasmic vesicle; Membrane; Cytoplasmic side; Cytoplasmic side; secretory vesicle; Cytoplasmic side (Potential); Cell junction; synapse; Cytoplasmic vesicle membrane; synaptosome; synaptic vesicle membrane
General function: Involved in SNARE binding
Specific function: May modulate a step between vesicle priming, fusion and calcium-dependent neurotransmitter release by potentiating the interaction of synaptotagmins with the SNAREs and the plasma- membrane-associated protein SNAP25. Its phosphorylation state influences exocytotic protein interactions and may regulate synaptic vesicle exocytosis. May also have a role in the mechanisms of SNARE-mediated membrane fusion in non-neuronal cells

Associated metabolites:
Calcium

References:
PMID 14702039, PMID 15489334, PMID 16710414, PMID 18669648, PMID 19690332, PMID 19413330, PMID 17287340, PMID 10195194, PMID 12659861, PMID 15102850, PMID 16213214